MNXR189082: Prostaglandin D2 exchange

Reaction: prostaglandin D2 (MNXM1105793) [side 1] = prostaglandin D2 (MNXM1105793) [side 2]
Mass and charge balanced. Transport between compartments.
Compounds:
- prostaglandin D2 (MNXM1105793; chebi:57406), C20H31O5, charge -1, SMILES CCCCC[C@H](O)/C=C/[C@H]1C(=O)C[C@H](O)[C@@H]1C/C=C\CCCC(=O)[O-]

The same reaction in each source database:
- BiGG EX_prostgd2_e (Prostaglandin D2 exchange): Prostaglandin D2 [model boundary] = Prostaglandin D2 [extracellular]
- BiGG HMR_1331 (HMR 1331): Prostaglandin D2 [endoplasmic reticulum] = Prostaglandin D2 [cytosol]
- BiGG r2361 (Organic anion transporter 5 Utilized transport): Prostaglandin D2 [cytosol] = Prostaglandin D2 [extracellular]
- Rhea 50976: prostaglandin D2(out) = prostaglandin D2(in)
- ModelSEED rxn31832 (TR_met179_c_p): Prostaglandin D2 [inside] = Prostaglandin D2 [outside]
- ModelSEED rxn31833 (TR_met179_c_m): Prostaglandin D2 [inside] = Prostaglandin D2 [outside]
